Organism: Saccharomyces cerevisiae S288C
EC: 2.1.1.59
Location: Cytoplasm, cytosol
General function: Involved in [cytochrome c]-lysine N-methyltransferase a
Specific function: Methyltransferase which mediates trimethylation of Lys- 77 of cytochrome c (CYC1)

Protein: Cytochrome c lysine N-methyltransferase 1 (CTM1, YHR109W, UniProt P38818)